HIPK1 (Homo sapiens): relations recorded in HumanCyc
These relations were computed from reaction records, so a cited paper may support only one of the underlying steps.

HIPK1 catalyses a step that follows the step catalysed by OGA [PMID 11788610].